iJB785: Cofactor biosynthesis: Pantothenate and CoA biosynthesis
Organism: Synechococcus elongatus PCC 7942
10 reactions and 8 genes.

1. 3-methyl-2-oxobutanoate hydroxymethyltransferase (MOHMT), EC 2.1.2.11
   3-Methyl-2-oxobutanoate + H2O + 5,10-Methylenetetrahydrofolate -> 2-Dehydropantoate + 5,6,7,8-Tetrahydrofolate  (cytosol)
   Genes: SYNPCC7942_RS12100

2. 2-dehydropantoate 2-reductase (DPR), EC 1.1.1.169
   2-Dehydropantoate + H+ + NADPH <-> NADP+ + (R)-Pantoate  (cytosol)
   Genes: SYNPCC7942_RS07915

3. Pantothenate synthase (PANTS), EC 6.3.2.1
   Beta-Alanine + ATP + (R)-Pantoate -> AMP + H+ + (R)-Pantothenate + Diphosphate  (cytosol)
   Genes: SYNPCC7942_RS05900

4. Pantothenate kinase (PNTK), EC 2.7.1.33
   ATP + (R)-Pantothenate -> D-4'-Phosphopantothenate + ADP + H+  (cytosol)
   Genes: SYNPCC7942_RS09185

5. Phosphopantothenate-cysteine ligase (PPNCL2), EC 6.3.2.5
   D-4'-Phosphopantothenate + CTP + L-Cysteine -> N-((R)-4-Phosphopantothenoyl)-L-cysteine + CMP + H+ + Diphosphate  (cytosol)
   Genes: SYNPCC7942_RS01490

6. Phosphopantothenoylcysteine decarboxylase (PPCDC), EC 4.1.1.36
   N-((R)-4-Phosphopantothenoyl)-L-cysteine + H+ -> CO2 + Pantetheine 4'-phosphate  (cytosol)
   Genes: SYNPCC7942_RS01490

7. Pantetheine-phosphate adenylyltransferase (PTPATi), EC 2.7.7.3
   ATP + H+ + Pantetheine 4'-phosphate -> Dephospho-CoA + Diphosphate  (cytosol)
   Genes: SYNPCC7942_RS10180

8. Dephospho-CoA kinase (DPCOAK), EC 2.7.1.24
   ATP + Dephospho-CoA -> ADP + CoA + H+  (cytosol)
   Genes: SYNPCC7942_RS01390

9. 4'-Phosphopantothenate:L-cysteine ligase (PPNCL3), EC 6.3.2.5
   D-4'-Phosphopantothenate + ATP + L-Cysteine -> N-((R)-4-Phosphopantothenoyl)-L-cysteine + AMP + H+ + Diphosphate  (cytosol)
   Genes: SYNPCC7942_RS01490

10. Aspartate 1-decarboxylase (ASP1DC), EC 4.1.1.15, 4.1.1.11
   L-Aspartate + H+ -> Beta-Alanine + CO2  (cytosol)
   Genes: SYNPCC7942_RS11740